IL2RB
Organism: Homo sapiens
Identifier: P14784
Protein name: Interleukin-2 receptor subunit beta

Regulation collected from pathway and interaction resources:
- IL2RG (Cytokine receptor common subunit gamma) inhibits IL2RB [DIP, HINT, HPRD, InnateDB, Lit-BM-17, NetPath, SPIKE, Wang; PMID 10903799, 8006584, 1545122, 16293754, 16477002, 20816854, 22446627, 23104097, 28405498, 7681595, 8026467, 11886175, 15178252, 8568232, 7514277, 8260650, 11851401, 16189514]
- IL2 (Interleukin-2) activates IL2RB [CellCall, CellTalkDB, DIP, DLRP, Fantom5, Guide2Pharma, HINT, HPMR, HPRD, InnateDB, IntAct, NetPath, Ramilowski2015, SIGNOR, SPIKE, STRING, UniProt, Wang, connectomeDB2020, iTALK; PMID 11035066, 15265897, 8049354, 22446627, 8006584, 15178252, 16293754, 16477002, 1940342, 28405498, 3095922, 3098894, 15933202, 8568232, 3116143, 8260650]
- JAK1 (Tyrosine-protein kinase JAK1) activates IL2RB [BioGRID, DIP, HINT, HPRD, HPRD-phos, InnateDB, NetPath, PhosphoPoint, PhosphoSite, SIGNOR, SPIKE, Wang, iPTMnet, phosphoELM; PMID 9553136, 9774657, 7973658, 10373548, 12133952, 7973657, 7973659, 8041779, 8700888, 7499411, 8643566]
- IL15 (Interleukin-15) activates IL2RB [CellCall, CellTalkDB, DIP, DLRP, Fantom5, Guide2Pharma, HINT, HPMR, HPRD, InnateDB, IntAct, Lit-BM-17, NetPath, Ramilowski2015, SPIKE, STRING, Wang, connectomeDB2020, iTALK; PMID 15265897, 8026467, 9176231, 10903799, 19710453, 23104097, 8178155, 25416956, 16189514]
- JAK3 (Tyrosine-protein kinase JAK3) inhibits IL2RB [HPRD, InnateDB, NetPath, PhosphoPoint, SPIKE, Wang; PMID 10825200, 7973659, 9553136, 7973657, 7693677, 16189514]
- LCK (Tyrosine-protein kinase Lck) activates IL2RB [HPRD, NetPath, PhosphoNetworks, PhosphoPoint, PhosphoSite, SIGNOR, SPIKE, Wang, iPTMnet, phosphoELM; PMID 10214954, 2047859, 10602027, 12200137, 18348982, 16189514]
- IL15RA (Interleukin-15 receptor subunit alpha) activates IL2RB [HPRD, SIGNOR, Wang; PMID 7641685, 17709786]
- PTPN6 (Tyrosine-protein phosphatase non-receptor type 6) inhibits IL2RB [HPRD, InnateDB, NetPath, SIGNOR, SPIKE, Wang; PMID 9520455, 9973481]
- SYK (Tyrosine-protein kinase SYK) acts on IL2RB [HPRD, NetPath, PhosphoPoint, SPIKE, Wang; PMID 7600304, 9520455]
- FYN (Tyrosine-protein kinase Fyn) acts on IL2RB [HPRD, NetPath, PhosphoPoint; PMID 8483935]
- LYN (Tyrosine-protein kinase Lyn) acts on IL2RB [HPRD, NetPath, PhosphoPoint, SPIKE; PMID 1557373]
- MAPK3 (Mitogen-activated protein kinase 3) acts on IL2RB [PhosphoSite, iPTMnet; PMID 26152718]
- RAF1 (RAF proto-oncogene serine/threonine-protein kinase) acts on IL2RB [HPRD, InnateDB, NetPath, PhosphoPoint, SPIKE, Wang; PMID 1639773]
- SOCS1 (Suppressor of cytokine signaling 1) inhibits IL2RB [BioGRID, HPRD, NetPath, SPIKE, Wang; PMID 11133764]
- SOCS3 (Suppressor of cytokine signaling 3) inhibits IL2RB [HPRD, InnateDB, NetPath, SPIKE, Wang; PMID 10373548]
- Signalling regulators without a cited paper, each activates IL2RB: B2M, CD247, CD3D, CD3E, CD3G, CD8A, CD8B, HLA-A, IL6 [Wang]
- Signalling regulators without a cited paper, each inhibits IL2RB: CBL, CBLB, CBLC, RHOA, SOCS2, SOCS4, SOCS5, SOCS7 [Wang]; IL1RN [Guide2Pharma]
- Signalling regulators without a cited paper, each acts on IL2RB: MAPK1 [PhosphoSite, iPTMnet]
- EGR1 (Early growth response protein 1) induces transcription of IL2RB [RegNetwork, TRED, TRRUST, DoRothEA confidence A; PMID 9199305]
- ETS1 (Protein C-ets-1) induces transcription of IL2RB [HOCOMOCO, RegNetwork, TFactS, TRED, TRRD, TRRUST, DoRothEA confidence A; PMID 8413220]
- FOXP3 (Forkhead box protein P3) regulates transcription of IL2RB [HTRIdb; PMID 20554955]
- RXRA (Retinoic acid receptor RXR-alpha) induces transcription of IL2RB [TRRUST, DoRothEA confidence D; PMID 12149223]
- SP1 (Transcription factor Sp1) induces transcription of IL2RB [GEREDB, RegNetwork, TRED, TRRUST, DoRothEA confidence A; PMID 9199305]
- WT1 (Wilms tumor protein) induces transcription of IL2RB [RegNetwork, TRED, TRRUST, DoRothEA confidence A; PMID 11960373]
- ZNF300 (Zinc finger protein 300) induces transcription of IL2RB [GOA; PMID 20585888]
- Transcription factors without a cited paper, each induces transcription of IL2RB: GABPA [TFactS]
- Phosphorylation at Tyr364 by JAK1 [HPRD, KEA, PhosphoSite, SIGNOR, phosphoELM; PMID 8700888, 7499411, 8643566]
- Phosphorylation at Tyr381 by LCK [HPRD, KEA, PhosphoSite, SIGNOR, phosphoELM; PMID 10214954, 2047859]
- Phosphorylation at Tyr384 by LCK [HPRD, KEA, PhosphoSite, SIGNOR, phosphoELM; PMID 10214954, 2047859]
- Phosphorylation at Tyr387 by LCK [HPRD, KEA, PhosphoSite, SIGNOR, phosphoELM; PMID 10214954, 2047859]
- Phosphorylation at Tyr418 by LCK [HPRD, KEA, PhosphoNetworks, PhosphoSite, SIGNOR, phosphoELM; PMID 10214954]; JAK1 [SIGNOR; PMID 8700888]
- Phosphorylation at Thr476 by MAPK3 [PhosphoSite]; MAPK1 [PhosphoSite]
- Phosphorylation at Tyr536 by LCK [HPRD, KEA, PhosphoNetworks, PhosphoSite, SIGNOR, phosphoELM; PMID 10214954]; JAK1 [SIGNOR; PMID 8700888]
- Binding partners, no direction known: CISH [HPRD, InnateDB, NetPath, SPIKE, Wang; PMID 10514520, 16189514]; EIF3B [HPRD, NetPath, SPIKE; PMID 7693677]; IL2RB [HINT, NetPath; PMID 16477002, 22446627, 35325595, 1557373, 2047859, 7514277, 7600304, 7693677, 8026467, 8260650, 8631883]; PIK3R1 [HPRD, NetPath, Wang; PMID 9774657]; PIK3R2 [NetPath, Wang; PMID 9774657]; RACK1 [HPRD, SPIKE; PMID 12960323, 16189514]; SHB [HPRD, NetPath, Wang; PMID 12200137]; STAT5B [HINT, HPRD, NetPath, SPIKE, Wang; PMID 10602027, 21516110, 8631883]

Intercellular roles and location: adhesion, cell adhesion, cell surface, extracellular, intracellular, plasma membrane, plasma membrane transmembrane, receptor, transmembrane
SIGNOR pathways: iCAF signaling in PDAC
NetPath pathways: Interleukin-2 (IL-2); Interleukin-5 (IL-5)